# EPHA10
Organism: Homo sapiens
Identifier: Q5JZY3
Protein name: Ephrin type-A receptor 10

Regulation collected from pathway and interaction resources:
- EFNA1 (Ephrin-A1) acts on EPHA10 [CellTalkDB, Cellinker, LRdb; PMID 11114742, 28589441]
- EFNA2 (Ephrin-A2) acts on EPHA10 [CellTalkDB, Cellinker, LRdb; PMID 11114742, 28589441]
- EFNA3 (Ephrin-A3) acts on EPHA10 [CellTalkDB, Cellinker, LRdb; PMID 11114742, 28589441]
- EFNA4 (Ephrin-A4) acts on EPHA10 [CellTalkDB, Cellinker, LRdb; PMID 11114742, 28589441]
- EFNA5 (Ephrin-A5) acts on EPHA10 [CellTalkDB, Cellinker, LRdb; PMID 11114742, 28589441]
- EFNB2 (Ephrin-B2) acts on EPHA10 [Cellinker; PMID 32589946]
- EFNB3 (Ephrin-B3) acts on EPHA10 [Cellinker; PMID 32589946]
- EPHA7 (Ephrin type-A receptor 7) activates EPHA10 [SIGNOR; PMID 27566654]
- PILRB (Paired immunoglobulin-like type 2 receptor beta) acts on EPHA10 [Cellinker; PMID 32589946]
- Small molecules without a cited paper, each acts on EPHA10: 3081361 [CancerDrugsDB]

Intercellular roles and location: adhesion, cell adhesion, cell surface, extracellular, intracellular, plasma membrane, plasma membrane transmembrane, receptor, secreted, transmembrane, transmembrane predicted